tribromoethanol
Homo sapiens, Comparative Toxicogenomics Database, MeSH C062527

Interactions in context:
- tribromoethanol promotes the reaction [gamma-Aminobutyric Acid results in increased activity of GABBR1 protein] (PMID 10683198)
- tribromoethanol promotes the reaction [gamma-Aminobutyric Acid results in increased activity of [GABRA2 protein binds to GABRB1 protein]] (PMID 10683198)
- tribromoethanol promotes the reaction [Glycine Agents results in increased activity of GLRA1 protein] (PMID 10683198)
